MNXR160154: Transport of 3-Hydroxyoctadecadienoyl Coenzyme A from Mitochondria into Cytosol

Reaction: 3-Hydroxyoctadecadienoyl Coenzyme A (MNXM744438) [side 1] = 3-Hydroxyoctadecadienoyl Coenzyme A (MNXM744438) [side 2]
Mass and charge balanced. Transport between compartments.

The same reaction in each source database:
- BiGG OCTDEC2ACBP (Transport of 3-Hydroxyoctadecadienoyl Coenzyme A from Mitochondria into Cytosol): 3-Hydroxyoctadecadienoyl Coenzyme A [cytosol] = 3-Hydroxyoctadecadienoyl Coenzyme A [mitochondrion]
